stu-8 (WB:WBGene00006293)
Organism: Caenorhabditis elegans
Type: Gene Ontology causal activity model

Annotated activities:
- WBGene00006293 acts causally upstream of or within embryo development ending in birth or egg hatching [mutant phenotype: PMID 9649522]
- WBGene00006293 acts causally upstream of or within vulval development [mutant phenotype: PMID 9649522]
- WBGene00006293 acts causally upstream of or within mitotic cell cycle [mutant phenotype: PMID 9649522]